Purine metabolism in Synechocystis sp. PCC 6803
Subsystem of iSynCJ816, a genome-scale metabolic model of Synechocystis sp. PCC 6803. It holds 2 reactions and 2 genes.
The model file names no subsystems; reactions are grouped by the subsystem or pathway that their identifiers have in BiGG, VMH, KEGG or MetaCyc, so a group may be only a fragment of its pathway.

reaction | equation | compartment | EC | gene rule | PMID
ADPT2: Adenine phosphoribosyltransferase | 5-Amino-1-(5-Phospho-D-ribosyl)imidazole-4-carboxamide + Diphosphate <-> C04051 + 5-Phospho-alpha-D-ribose 1-diphosphate | cytosol | 2.4.2.7 | apt [SGL_RS09235] | -
NDPK9: Nucleoside diphosphate kinase  ATPIDP | ATP C10H12N5O13P3 + IDP C10H11N4O11P2 <-> ADP C10H12N5O10P2 + ITP C10H11N4O14P3 | cytosol | 2.7.4.6 | SGL_RS12365 | -

Genes: apt, SGL_RS12365